A compound

Properties
* Formula: C14H25N3O6S
* Exact mass: 363.1464
* Mol weight: 363.43

Reactions
* L-2-Aminoadipate + L-Valine + L-Cysteine + 3 ATP + H2O <=> this compound + 3 AMP + 3 Diphosphate (R04870, EC 6.3.2.26)
* this compound + Oxygen <=> Isopenicillin N + 2 H2O (R04872, EC 1.21.3.1)

Pathways
* Penicillin and cephalosporin biosynthesis (map00311)
* Metabolic pathways (map01100)
* Biosynthesis of secondary metabolites (map01110)

Modules
* Penicillin biosynthesis, aminoadipate + cycteine + valine => penicillin (M00672)
* Cephamycin C biosynthesis, aminoadipate + cycteine + valine => cephamycin C (M00673)

This compound is delta-(L-2-Aminoadipyl)-L-cysteinyl-D-valine.
KEGG compound C05556
Also called: N-[L-5-Amino-5-carboxypentanoyl]-L-cysteinyl-D-valine; L-delta-(alpha-Aminoadipoyl)-L-cysteinyl-D-valine; ACV

Cross-references
* PubChem: 7889
* ChEBI: 28496
* PDB-CCD: ACV[PDBj]
* J-GLOBAL: J1.270.234E
